# Immunoglobulin mu heavy chain
Type: protein
Organism: Homo sapiens
Identifier: P0DOX6
Protein name: Immunoglobulin mu heavy chain

Targets:
- Immunoglobulin mu heavy chain is a component of BCR-Mk (complex). PMID 32323265
- Immunoglobulin mu heavy chain is a component of BCR-Ml (complex). PMID 32323265